EC 1.10.3.2: laccase (BRENDA) (part 2 of 24)
Reaction: 4 benzenediol +

Protein in Pleurotus ostreatus: studied in [Sannia 1986, Garzillo 2001, Pozdnyakova 2006, Tlecuitl-Beristain 2008, Liu 2009, Erden 2009, Pakhadnia 2009, Forootanfar 2016]; copper supplemented cultures, isozyme POXA3a activity increases during fungal growth [Palmieri 2003]; increase in activity upon growth on 0.5-5 mM copper or cadmium with medium, decrease upon addition of Ag+, Hg2+, Pb2+, Zn2+ and H2O2 [Baldrian 2002]; PC9H_009887 (A0AQZ5), sspoxa3b (A0AQZ6) (PC9H_009887 (A0AQZ5): POXA3a laccase small subunit, precursor; sspoxa3b (A0AQZ6): POXA3b laccase small subunit, precursor) [Giardina 2007]; poxA1b (O60199) [Autore 2009, Stanzione 2020]; POX2 (Q12739) (oyster mushroom, strain NRRL0366) [Moussa 2009]; grown on tomato pomace, several isoyzmes [Freixo 2012]; sspoxa3b (A0AQZ6) (POXA3b laccase small subunit) [Ferraroni 2014]
Natural substrates and products in Pleurotus ostreatus: the enzyme catalyzes the oxidation of a wide range of compounds, including poly-phenols and anilines. The one electron oxidation of the reducing substrate occurs concomitantly with the four-electron reduction of molecular oxygen to water [Freixo 2012]
Substrates and products in Pleurotus ostreatus: 2,2'-azinobis(3-ethylbenzothiazoline-6-sulfonic acid) + O2 -> ? + H2O [Palmieri 2003]; 2,6-dimethoxyphenol + O2 -> ? + H2O [Palmieri 2003]; no significant enzymic activity with guaiacol [Palmieri 2003]; syringaldazine + O2 -> ? [Palmieri 2003, Pozdnyakova 2006, Autore 2009, Pakhadnia 2009]; 2,2'-azinobis(3-ethylbenzothiazoline-6-sulfonic acid) + O2 -> ? [Pozdnyakova 2006]; 2,6-dimethoxyphenol + O2 -> 3,3',5,5'-tetramethoxy-4-diphenoquinone + H2O [Pozdnyakova 2006]; no activity with tyrosine and hydroquinone, the enzyme in absence of a mediator oxidizes anthracene to anthraquinone to 95% [Pozdnyakova 2006]; pyrocatechol + O2 -> ? [Pozdnyakova 2006]; 2,6-dimethoxyphenol + O2 -> ? [Tlecuitl-Beristain 2008, Autore 2009, Pakhadnia 2009]; 2,2'-azino-bis(3-ethylbenzthiazoline-6-sulfonic acid) + O2 -> ? (best substrate) [Liu 2009]; 4-methyl catechol + O2 -> ? [Liu 2009]; catechol + O2 -> ? (low activity) [Liu 2009]; hydroquinone + O2 -> ? [Liu 2009]; no activity with ferulic acid and veratryl alcohol [Liu 2009]; 2,2'-azino-bis(3-ethylbenzthiazoline-6-sulfonic acid) + O2 -> ? [Autore 2009, Pakhadnia 2009, Freixo 2012]; 2,2'-azino-bis(3-ethylbenzothiazoline-6-sulfonate) + O2 -> ? [Erden 2009]; guaiacol + O2 -> ? [Erden 2009, Pakhadnia 2009, Freixo 2012]; the isolated enzyme from Pleurotus ostreatus mycelium has both bilirubin oxidase and laccase activities [Pakhadnia 2009]; 2-dianisidine + O2 -> ? [Freixo 2012]
Metals and ions in Pleurotus ostreatus: copper (3-4 gatom Cu per mol) [Garzillo 2001]; copper (3.3 mol copper per mol of protein, type I copper) [Palmieri 2003]; AgNO3 (1 mM, 3% residual activity) [Baldrian 2002]; H2O2 (0.5 mM, 63% residual activity) [Baldrian 2002]; HgCl2 (1 mM, 1% residual activity) [Baldrian 2002]; Pb(NO3)2 (1 mM, 24% residual activity) [Baldrian 2002]; ZnSO4 (1 mM, 59% residual activity) [Baldrian 2002]; Cu2+ (copper-containing enzyme, type I copper atoms) [Pozdnyakova 2006]; Cu2+ (laccases contain four copper ions distributed into three sites that, according to their spectroscopic properties, are classified as type 1 Cu, or blue copper centre, type 2 or normal copper centres, and type 3 or coupled binuclear copper centres, overview) [Autore 2009]; Cu2+ (the enzyme is a multi-copper enzyme) [Freixo 2012]
Inhibitors (-) in Pleurotus ostreatus: 2-mercaptoethanol (complete inhibition at 0.1 mM) [Pozdnyakova 2006]; EDTA (60% inhibition at 100 mM) [Pozdnyakova 2006]; SDS (complete inhibition at 140 mM) [Pozdnyakova 2006]; 2-mercaptoethanol [Liu 2009]; Ag+ [Liu 2009]; Ba2+ [Liu 2009]; Ca2+ [Liu 2009]; Co2+ [Liu 2009]; Cu2+ [Liu 2009]; DTT [Liu 2009]; EDTA [Liu 2009]; EGTA [Liu 2009]; Fe3+ [Liu 2009]; K+ [Liu 2009]; Mg2+ [Liu 2009]; Mn2+ [Liu 2009]; Na+ [Liu 2009]; NaN3 [Liu 2009]; Ni2+ [Liu 2009]; SDS [Liu 2009]; Zn2+ [Liu 2009]
KM in Pleurotus ostreatus: 0.036 mM for syringaldazine (25°C, isozyme POXA3a) [Palmieri 2003]; 0.07 mM for 2,2'-azinobis(3-ethylbenzothiazoline-6-sulfonic acid) (25°C, isozyme POXA3a) [Palmieri 2003]; 0.074 mM for 2,2'-azinobis(3-ethylbenzothiazoline-6-sulfonic acid) (25°C, isozyme POXA3b) [Palmieri 2003]; 0.079 mM for syringaldazine (25°C, isozyme POXA3b) [Palmieri 2003]; 8.8 mM for 2,6-dimethoxyphenol (25°C, isozyme POXA3b) [Palmieri 2003]; 14 mM for 2,6-dimethoxyphenol (25°C, isozyme POXA3a) [Palmieri 2003]; 0.0087 mM for syringaldazine (pH 7.0, 25°C) [Pozdnyakova 2006]; 0.11 mM for 2,2'-azinobis(3-ethylbenzothiazoline-6-sulfonic acid) (pH 7.0, 25°C) [Pozdnyakova 2006]; 0.43 mM for 2,6-dimethoxyphenol (pH 7.0, 25°C) [Pozdnyakova 2006]; 3.65 mM for o-benzenediol (pH 7.0, 25°C) [Pozdnyakova 2006]; 0.09 mM for 2,6-dimethoxyphenol [Tlecuitl-Beristain 2008]; construction of enzymesubstrate complexes and molecular dynamics simulations, complex of mutant D205R with 2,5-xylidine, molecular dynamics simulations, overview [Autore 2009]; 0.03 mM for syringaldazine (pH 6.0, 22°C, recombinant truncated mutant POXA1bDELTA16) [Autore 2009]; 0.03 mM for syringaldazine (pH 6.0, 22°C, recombinant truncated mutant POXA1bDELTA4) [Autore 2009]; 0.04 mM for syringaldazine (pH 6.0, 22°C, recombinant wild-type enzyme) [Autore 2009]; 0.07 mM for 2,2'-azino-bis(3-ethyl-benzothiazoline-6-sulfonic acid) (pH 3.0, 22°C, recombinant wild-type enzyme) [Autore 2009]; 0.11 mM for 2,2'-azino-bis(3-ethyl-benzothiazoline-6-sulfonic acid) (pH 3.0, 22°C, recombinant truncated mutant POXA1bDELTA16) [Autore 2009]; 0.11 mM for 2,2'-azino-bis(3-ethyl-benzothiazoline-6-sulfonic acid) (pH 3.0, 22°C, recombinant truncated mutant POXA1bDELTA4) [Autore 2009]; 0.32 mM for 2,2'-azino-bis(3-ethyl-benzothiazoline-6-sulfonic acid) (pH 3.0, 22°C, recombinant truncated mutant POXA1bD205R) [Autore 2009]; 0.43 mM for 2,6-dimethoxyphenol (pH 5.3, 22°C, recombinant truncated mutant POXA1bDELTA16) [Autore 2009]; 0.43 mM for 2,6-dimethoxyphenol (pH 5.3, 22°C, recombinant truncated mutant POXA1bDELTA4) [Autore 2009]; 0.57 mM for 2,6-dimethoxyphenol (pH 5.3, 22°C, recombinant wild-type enzyme) [Autore 2009]; 1.26 mM for 2,6-dimethoxyphenol (pH 5.3, 22°C, recombinant truncated mutant POXA1bD205R) [Autore 2009]; 0.02 mM for syringaldazine (isoform POXC, pH 6.0, 25°C) [Pakhadnia 2009]; 0.036 mM for syringaldazine (isoform POXA3a, pH 6.0, 25°C) [Pakhadnia 2009]; 0.07 mM for 2,2'-azino-bis(3-ethylbenzthiazoline-6-sulfonic acid) (isoform POXA3a, pH 3.6, 25°C) [Pakhadnia 2009]
KM in Pleurotus ostreatus: 0.074 mM for 2,2'-azino-bis(3-ethylbenzthiazoline-6-sulfonic acid) (isoform POXA3b, pH 3.6, 25°C) [Pakhadnia 2009]; 0.079 mM for syringaldazine (isoform POXA3b, pH 6.0, 25°C) [Pakhadnia 2009]; 0.09 mM for 2,2'-azino-bis(3-ethylbenzthiazoline-6-sulfonic acid) (isoform POXA1w, pH 3.0, 25°C) [Pakhadnia 2009]; 0.12 mM for 2,2'-azino-bis(3-ethylbenzthiazoline-6-sulfonic acid) (isoform POXA2, pH 3.0, 25°C) [Pakhadnia 2009]; 0.13 mM for syringaldazine (isoform POXA1w, pH 6.0, 25°C) [Pakhadnia 2009]; 0.14 mM for syringaldazine (isoform POXA2, pH 6.0, 25°C) [Pakhadnia 2009]; 0.22 mM for syringaldazine (isoform POXA1b, pH 6.0, 25°C) [Pakhadnia 2009]; 0.23 mM for 2,6-dimethoxyphenol (isoform POXC, pH 3.0-5.0, 25°C) [Pakhadnia 2009]; 0.26 mM for 2,6-dimethoxyphenol (isoform POXA1b, pH 4.0-5.0, 25°C) [Pakhadnia 2009]; 0.28 mM for 2,2'-azino-bis(3-ethylbenzthiazoline-6-sulfonic acid) (isoform POXC, pH 3.0, 25°C) [Pakhadnia 2009]; 0.37 mM for 2,2'-azino-bis(3-ethylbenzthiazoline-6-sulfonic acid) (isoform POXA1b, pH 3.0, 25°C) [Pakhadnia 2009]; 0.74 mM for 2,6-dimethoxyphenol (isoform POXA2, pH 6.5, 25°C) [Pakhadnia 2009]; 1.2 mM for guaiacol (isoform POXC, pH 6.0, 25°C) [Pakhadnia 2009]; 2.1 mM for 2,6-dimethoxyphenol (isoform POXA1w, pH 3.0-5.0, 25°C) [Pakhadnia 2009]; 3.1 mM for guaiacol (isoform POXA2, pH 6.0, 25°C) [Pakhadnia 2009]; 8.8 mM for 2,6-dimethoxyphenol (isoform POXA3b, pH 5.5, 25°C) [Pakhadnia 2009]; 14 mM for 2,6-dimethoxyphenol (isoform POXA3a, pH 5.5, 25°C) [Pakhadnia 2009]; 0.0172 mM for 2-dianisidine (pH 6.0, 25°C) [Freixo 2012]; 0.0552 mM for 2,2'-azino-bis(3-ethylbenzthiazoline-6-sulfonic acid) (pH 6.0, 25°C) [Freixo 2012]; 4 mM for guaiacol (pH 6.0, 25°C) [Freixo 2012]
kcat in Pleurotus ostreatus: 2830 s-1 for syringaldazine (25°C, isozyme POXA3a) [Palmieri 2003]; 11670 s-1 for syringaldazine (25°C, isozyme POXA3b) [Palmieri 2003]; 20000 s-1 for 2,6-dimethoxyphenol (25°C, isozyme POXA3b) [Palmieri 2003]; 23800 s-1 for 2,6-dimethoxyphenol (25°C, isozyme POXA3a) [Palmieri 2003]; 73300 s-1 for 2,2'-azinobis(3-ethylbenzothiazoline-6-sulfonic acid) (25°C, isozyme POXA3a) [Palmieri 2003]; 158300 s-1 for 2,2'-azinobis(3-ethylbenzothiazoline-6-sulfonic acid) (25°C, isozyme POXA3b) [Palmieri 2003]; 0.04-1.97 s-1 for 2,6-dimethoxyphenol (pH 7.0, 25°C) [Pozdnyakova 2006]; 2-8 s-1 for o-benzenediol (pH 7.0, 25°C) [Pozdnyakova 2006]; 6.1 s-1 for syringaldazine (pH 7.0, 25°C) [Pozdnyakova 2006]; 8.94 s-1 for 2,6-dimethoxyphenol (pH 7.0, 25°C) [Pozdnyakova 2006]; 11.7 s-1 for 2,2'-azinobis(3-ethylbenzothiazoline-6-sulfonic acid) (pH 7.0, 25°C) [Pozdnyakova 2006]; 21.98 s-1 for o-benzenediol (pH 7.0, 25°C) [Pozdnyakova 2006]; 3.9 s-1 for guaiacol (pH 6.0, 25°C) [Freixo 2012]; 20 s-1 for 2,2'-azino-bis(3-ethylbenzthiazoline-6-sulfonic acid) (pH 6.0, 25°C) [Freixo 2012]; 20.7 s-1 for 2-dianisidine (pH 6.0, 25°C) [Freixo 2012]
kcat/KM in Pleurotus ostreatus: 0.0172 mM-1 s-1 for 2-dianisidine (pH 6.0, 25°C) [Freixo 2012]; 0.0552 mM-1 s-1 for 2,2'-azino-bis(3-ethylbenzthiazoline-6-sulfonic acid) (pH 6.0, 25°C) [Freixo 2012]; 4 mM-1 s-1 for guaiacol (pH 6.0, 25°C) [Freixo 2012]
Specific activity in Pleurotus ostreatus: depending on isozyme, substrate and pH [Sannia 1986]; 1050 µmol/min/mg (25°C, isozyme POXA3b) [Palmieri 2003]; 2000 µmol/min/mg (25°C, isozyme POXA3a) [Palmieri 2003]; 5.8 µmol/min/mg (purified enzyme, substrate syringaldazine) [Pozdnyakova 2006]; 1077 µmol/min/mg (purified enzyme) [Liu 2009]; 3 µmol/min/mg (partially purified recombinant truncated mutant POXA1bD205R, substrate 2,6-dimethoxyphenol) [Autore 2009]; 12 µmol/min/mg (partially purified recombinant truncated mutant POXA1bDELTA16, substrate syringaldazine) [Autore 2009]; 15 µmol/min/mg (partially purified recombinant wild-type enzyme, substrate syringaldazine) [Autore 2009]; 17 µmol/min/mg (partially purified recombinant truncated mutant POXA1bDELTA4, substrate syringaldazine) [Autore 2009]; 33 µmol/min/mg (partially purified recombinant truncated mutant POXA1bD205R, substrate 2,2'-azinobis(3-ethylbenzo-6-thiazolinesulfonic) acid) [Autore 2009]; 33 µmol/min/mg (partially purified recombinant truncated mutant POXA1bDELTA16, substrate 2,2'-azinobis(3-ethylbenzo-6-thiazolinesulfonic) acid) [Autore 2009]; 100 µmol/min/mg (partially purified recombinant truncated mutant POXA1bDELTA4, substrate 2,2'-azinobis(3-ethylbenzo-6-thiazolinesulfonic) acid) [Autore 2009]; 129 µmol/min/mg (partially purified recombinant truncated mutant POXA1bDELTA16, substrate 2,6-dimethoxyphenol) [Autore 2009]; 155 µmol/min/mg (partially purified recombinant wild-type enzyme, substrate 2,6-dimethoxyphenol) [Autore 2009]; 162 µmol/min/mg (partially purified recombinant wild-type enzyme, substrate 2,2'-azinobis(3-ethylbenzo-6-thiazolinesulfonic) acid) [Autore 2009]; 189 µmol/min/mg (partially purified recombinant truncated mutant POXA1bDELTA4, substrate 2,6-dimethoxyphenol) [Autore 2009]; 19.1 µmol/min/mg (crude enzyme, using 2,2'-azino-bis(3-ethylbenzthiazoline-6-sulfonic acid) as substrate, at pH 3.0 and 50°C) [Pakhadnia 2009]; 261 µmol/min/mg (purified enzyme, using 2,2'-azino-bis(3-ethylbenzthiazoline-6-sulfonic acid) as substrate, at pH 3.0 and 50°C) [Pakhadnia 2009]; 17.8 µmol/min/mg (purified native enzyme, pH 6.0, 25°C) [Freixo 2012]
Function in Pleurotus ostreatus: physiological function (the enzyme is involcved in the development and morphogenesis of fungi) [Forootanfar 2016]
Localisation in Pleurotus ostreatus: extracellular [Sannia 1986, Pozdnyakova 2006, Tlecuitl-Beristain 2008, Liu 2009]
Source tissue in Pleurotus ostreatus: culture filtrate [Sannia 1986]; mycelium [Garzillo 2001, Pakhadnia 2009]; solid-phase culture, natural substrate are sunflower-seed shells [Pozdnyakova 2006]; culture medium (laccase activity is positively correlated to the growth of the fungus. Four laccase isoforms are secreted by the fungus, and tentatively named LI1, LI2, LI3 and LI4. LI2, LI3 and LI4 are produced during the stationary phase (between 408 and 456 h approximately) while LI1 is produced during the lag, exponential and stationary phases of growth. Maximal laccase activity is observed at the beginning of the stationary phase) [Tlecuitl-Beristain 2008]; optimization of culture conditions for high yield of extracellular enzyme requiring Mg2+ and glucose, overview [Liu 2009]; fruit body [Erden 2009]; cultivation of Pleurotus ostreatus on tomato pomace medium [Freixo 2012]
Post-translational modification in Pleurotus ostreatus: glycoprotein [Sannia 1986]; glycoprotein (carbohydrate content about 10%, two N-glycosilation sites, both POXA3a and POXA3b) [Palmieri 2003]
Variants in Pleurotus ostreatus: D205R (site-directed mutagenesis, the mutation in a highly conserved region perturbs the structural local environment in POXA1b, leading to a large rearrangement of the enzyme structure. The mutant shows highly reduced activity compared to the wild-type enzyme and is inactive with substrate syringaldazine) [Autore 2009]; deletion of the C-terminal extension of 4 or 16 amino acids leads to truncated mutants which lose the high stability at pH 10, while they show an increased stability at pH 5.0, the thermostability is unaltered compared to the wild-type enzyme [Autore 2009]
Subunits in Pleurotus ostreatus: x * 59000, SDS-PAGE [Sannia 1986]; monomer (1 * 56000-59000, SDS-PAGE) [Sannia 1986, Garzillo 2001]; monomer (amino acid composition, N-terminal sequence) [Sannia 1986]; 3D homology models [Garzillo 2001]; x * 67000 + x * 16000-18000, SDS-PAGE and MALDI-TOF, both POXA3a and POXA3b [Palmieri 2003]; monomer (1 * 64000, SDS-PAGE) [Pozdnyakova 2006]; x * 43700, SDS-PAGE [Tlecuitl-Beristain 2008]; x * 40000, SDS-PAGE [Liu 2009]; the POXA1b laccase possesses an unusual C-terminal extension of sixteen amino acids compared to other laccases [Autore 2009]; monomer (1 * 59000, isoform POXC, SDS-PAGE) [Pakhadnia 2009]; monomer (1 * 61000, isoform POXA1w, SDS-PAGE) [Pakhadnia 2009]; monomer (1 * 62000, isoform POXA1b, SDS-PAGE) [Pakhadnia 2009]; monomer (1 * 67000, isoform POXA2, SDS-PAGE) [Pakhadnia 2009]; monomer (1 * 83000-85000, isoforms POXA3a and POXA3b, SDS-PAGE) [Pakhadnia 2009]; x * 52000-55000, SDS-PAGE [Freixo 2012]; heterodimer [Ferraroni 2014]
Molecular weight in Pleurotus ostreatus: 59000 Da (gel filtration) [Sannia 1986, Garzillo 2001]; 67000 Da (x * 67000 + x * 16000-18000, SDS-PAGE and MALDI-TOF, both POXA3a and POXA3b) [Palmieri 2003]; 64000 Da (1 * 64000, SDS-PAGE) [Pozdnyakova 2006]; 66000 Da (gel filtration) [Pozdnyakova 2006]; 43700 Da (x * 43700, SDS-PAGE) [Tlecuitl-Beristain 2008]; 40000 Da (x * 40000, SDS-PAGE) [Liu 2009]; 59000 Da (1 * 59000, isoform POXC, SDS-PAGE) [Pakhadnia 2009]; 61000 Da (1 * 61000, isoform POXA1w, SDS-PAGE) [Pakhadnia 2009]; 62000 Da (1 * 62000, isoform POXA1b, SDS-PAGE) [Pakhadnia 2009]; 67000 Da (1 * 67000, isoform POXA2, SDS-PAGE) [Pakhadnia 2009]; 71000 Da (native PAGE and gel filtration) [Freixo 2012]; 43700 Da [Forootanfar 2016]
pH optimum in Pleurotus ostreatus: 3.6 (POXA3a and POXA3b, substrate 2,2-azinobis(3-ethylbenzothiazoline-6-sulfonic acid)) [Palmieri 2003]; 5.5 (POXA3a and POXA3b, substrate 2,6-dimethoxyphenol) [Palmieri 2003]; 6.2 (POXA3a and POXA3b, substrate syringaldazine) [Palmieri 2003]; 4-8 (dependent on the substrate, overview) [Pozdnyakova 2006]; 4.5 (isoenzyme LI1) [Tlecuitl-Beristain 2008]; 4 [Liu 2009]; 3 (assay at, substrate 2,2'-azinobis(3-ethylbenzo-6-thiazolinesulfonic) acid) [Autore 2009]; 5.3 (assay at, substrate 2,6-dimethoxyphenol) [Autore 2009]; 6 (assay at, substrate syringaldazine) [Autore 2009]; 3-6.5 (using 2,6-dimethoxyphenol as substrate) [Pakhadnia 2009]; 3-3.6 (using 2,2'-azino-bis(3-ethylbenzthiazoline-6-sulfonic acid) as substrate) [Pakhadnia 2009]; 6-7 (using syringaldazine or guaiacol as substrate) [Pakhadnia 2009]; 6 (assay at) [Freixo 2012]
pH range in Pleurotus ostreatus: 2-8.8 [Pozdnyakova 2006]; 2-8 (60°C, more than 50% of maximal activity in the pH-range 2-8) [Tlecuitl-Beristain 2008]; 2.5-5 (40% of maximal activity at below pH 2.5 and above pH 5.0) [Liu 2009]; 3-6.4 (pH profile with substrate 2,6-dimethoxyphenol) [Autore 2009]
Temperature optimum in Pleurotus ostreatus: 35 °C (POXA3a and POXA3b) [Palmieri 2003]; 25 °C (assay at) [Pozdnyakova 2006, Freixo 2012]; 45-55 °C (isoenzyme LI1) [Tlecuitl-Beristain 2008]; 50 °C (sharp drop in activity above) [Liu 2009]; 22 °C (assay at room tenperature) [Autore 2009]; 20-50 °C (isoform POXA1b) [Pakhadnia 2009]; 25-35 °C (isoform POXA2) [Pakhadnia 2009]; 35 °C (isoforms POXA3a and POXA3b) [Pakhadnia 2009]; 45-65 °C (isoform POXA1w) [Pakhadnia 2009]; 50-60 °C (isoform POXC) [Pakhadnia 2009]
Temperature range in Pleurotus ostreatus: 30-80 °C (activity range) [Liu 2009]
pI in Pleurotus ostreatus: 2.3 (isoenzyme LI1) [Tlecuitl-Beristain 2008]; 2.3 [Forootanfar 2016]
pH stability in Pleurotus ostreatus: 5-7 (POXA3a and POXA3b, at pH 7.0 after 7 days 50% residual activity) [Palmieri 2003]; 1-2 (purified enzyme, 10 min, loss of 90% activity) [Liu 2009]; 7 (purified enzyme, 10 min, loss of 90% activity) [Liu 2009]; 3-10 (stability of recombinant wild-type and mutant enzymes, overview) [Autore 2009]; 10 (half-life are 30 days) [Autore 2009]
Thermal stability in Pleurotus ostreatus: 40 °C (POXA3a, 50% residual activity after 6 h, POXA3b, 50% residual activity after 14h) [Palmieri 2003]; 60 °C (POXA3a and POXA3b, 50% residual activity after a few min) [Palmieri 2003]; 60 °C (purified enzyme, 10 min, loss of 90% activity) [Liu 2009]; 40-60 °C (isoform POXA1b shows a inactivation half-period of 3 h at 60°C, isoform POXA1w shows a inactivation half-period of 3.3 h at 60°C, isoform POXA2 shows a inactivation half-period of 0.2 h at 60°C, isoform POXA3a shows a inactivation half-period of 6 h at 40°C, isoform POXA3b shows a inactivation half-period of 14 h at 40°C, isoform POXC shows a inactivation half-period of 30 min at 40°C) [Pakhadnia 2009]
Stability in Pleurotus ostreatus: POXA3a dissociates in 3 M urea, while POXA3b is not dissociated even in 6 M urea [Palmieri 2003]
Crystal structure in Pleurotus ostreatus: needle-shaped crystals of sPOXA3b (the small subunit of laccase) grew in a few days at 21 °C using the sitting-drop vapour-diffusion method to approximate dimensions of 0.1 * 0.1 * 0.3 mm. The crystals belong to the primitive tetragonal space group P4(1)2(1)2 or P4(3)2(1)2, with unit-cell parameters a = 126.6, c = 53.9 A [Ferraroni 2014]
Cloning in Pleurotus ostreatus: DNA and amino acid sequence determination and analysis, subcloning in Escherichia coli strain Top10, expression of wild-type and mutant enzymes in Saccharomyces cerevisiae strain W303-1A [Autore 2009]; expressed in Escherichia coli DH5alpha cells [Moussa 2009]
Purification in Pleurotus ostreatus: both POXA3a and POXA3b [Palmieri 2003]; native extracellular enzyme by anion exchange chromatography, ammonium sulfate fractionation, and gel filtration [Pozdnyakova 2006]; native extracellular enzyme 3.67fold by ammonium sulfate fractionation, anion exchange chromatography, and gel filtration to homogeneity [Liu 2009]; recombinant wild-type and mutant enzymes partially from Saccharomyces cerevisiae strain W303-1A [Autore 2009]; DEAE-cellulose column chromatography, ConA-Sepharose column chromatography, and Toyopearl HW-55 column chromatography [Pakhadnia 2009]; method development for one-step affinity chromatographic purifcation, 46fold purification on 1,4-butanediol diglycidyl ether affinity resin, analysis of affinity chromatographic matrices containing either urea, acetamide, ethanolamine, or iminodiacetic acid, and best with 1,4-butanediol diglycidyl ether, as affinity ligands for enzyme purification from fermentation broth [Freixo 2012]; expression in Escherichia coli [Ferraroni 2014]
Application in Pleurotus ostreatus: environmental protection (LI1 shows activity over a broad range of pH and temperature, which may make it useful in the biodegradation of phenolic compounds present in wastewater from several industrial processes) [Tlecuitl-Beristain 2008]; industry (the laccase has a wide application in industrial processes, particularly in renewable bio-energy industry) [Liu 2009]; degradation (degradation of endocrine disrupting compounds) [Stanzione 2020]; environmental protection (decolorization of industrial dyes with different chemical structures and decolorization of industrial wastewaters) [Stanzione 2020]
Names used in Pleurotus ostreatus: POXA3a [Palmieri 2003]; POXA3b [Palmieri 2003]; yellow laccase [Pozdnyakova 2006]; POXA3 laccase [Giardina 2007]; POXA1b [Autore 2009, Stanzione 2020]; laccase [Moussa 2009, Erden 2009]; phenol oxidase [Moussa 2009]; p-diphenol:oxygen oxidoreductase [Pakhadnia 2009]; POXA1b (isoform) [Pakhadnia 2009]; POXA1w (isoform) [Pakhadnia 2009]; POXA2 (isoform) [Pakhadnia 2009]; POXA3a (isoform) [Pakhadnia 2009]; POXA3b (isoform) [Pakhadnia 2009]; POXC (isoform) [Pakhadnia 2009]; laccase POXA3b [Ferraroni 2014]

Protein in Trametes sp.: Q5I7J0 (two isozymes after induction by kraft lignin, laccase as forms 85% of total activity) [Xiao 2003]; studied in [Sulistyaningdyah 2004, Wu 2020]; induction in cellobiose-based culture medium, selective induction of isozyme B by 3,5-dihydroxytoluene [Xiao 2004]; isolated from decayed acacia wood from Northwest of Tunisia [Daassi 2013]; lac3 (Q6TH77) [Liu 2014]
Natural substrates and products in Trametes sp.: 4 catechol + O2 -> 4 1,2-benzoquinone + 2 H2O [Daassi 2013]
Substrates and products in Trametes sp.: 2,2'-azinobis(3-ethylbenzothiazoline-6-sulfonic acid) + O2 -> ? + H2O [Xiao 2003, Xiao 2004]; 2,6-dichlorophenol + O2 -> ? + H2O [Xiao 2003]; 2,6-dimethoxyphenol + O2 -> ? + H2O [Xiao 2003, Xiao 2004]; fluorene + O2 -> ? + H2O [Xiao 2003]; guaiacol + O2 -> ? + H2O [Xiao 2003, Xiao 2004]; 2,2'-azinobis(3-ethylbenzothiazoline-6-sulfonic acid) + O2 -> ? + H2O (35% of the activity with phenol) [Sulistyaningdyah 2004]; 2,4-dichlorophenol + 4-aminoantipyrine + O2 -> ? + H2O (89% of the activity with phenol) [Sulistyaningdyah 2004]; 2,6-dichlorophenol + 4-aminoantipyrine + O2 -> ? + H2O (176% of the activity with phenol) [Sulistyaningdyah 2004]; 2,6-dimethoxyphenol + 4-aminoantipyrine + O2 -> ? + H2O (104% of the activity with phenol) [Sulistyaningdyah 2004]; 4-aminoantipyrine + phenol + O2 -> ? + H2O [Sulistyaningdyah 2004]; caffeic acid + 4-aminoantipyrine + O2 -> ? + H2O (126% of the activity with phenol) [Sulistyaningdyah 2004]; catechol + 4-aminoantipyrine + O2 -> ? + H2O (136% of the activity with phenol) [Sulistyaningdyah 2004]; diethylaniline + 4-aminoantipyrine + O2 -> ? + H2O (60% of the activity with phenol) [Sulistyaningdyah 2004]; dimethylaniline + 4-aminoantipyrine + O2 -> ? + H2O (160% of the activity with phenol) [Sulistyaningdyah 2004]; guaiacol + 4-aminoantipyrine + O2 -> ? + H2O (55% of the activity with phenol) [Sulistyaningdyah 2004]; hydrocaffeic acid + 4-aminoantipyrine + O2 -> ? + H2O (190% of the activity with phenol) [Sulistyaningdyah 2004]; hydroquinone + 4-aminoantipyrine + O2 -> ? + H2O (63% of the activity with phenol) [Sulistyaningdyah 2004]; m-chlorophenol + 4-aminoantipyrine + O2 -> ? + H2O (45% of the activity with phenol) [Sulistyaningdyah 2004]; N,N-dimethyl-p-phenylenediamine + 4-aminoantipyrine + O2 -> ? + H2O (278% of the activity with phenol) [Sulistyaningdyah 2004]; N-ethyl-N-(2-hydroxy-3-sulfopropyl)-3-methylaniline + 4-aminoantipyrine + O2 -> ? + H2O (143% of the activity with phenol) [Sulistyaningdyah 2004]; o-chlorophenol + 4-aminoantipyrine + O2 -> ? + H2O (102% of the activity with phenol) [Sulistyaningdyah 2004]; o-cresol + 4-aminoantipyrine + O2 -> ? + H2O (40% of the activity with phenol) [Sulistyaningdyah 2004]; p-hydroxybenzoic acid + 4-aminoantipyrine + O2 -> ? + H2O (35% of the activity with phenol) [Sulistyaningdyah 2004]; p-toluidine + 4-aminoantipyrine + O2 -> ? + H2O (70% of the activity with phenol) [Sulistyaningdyah 2004]; pyrogallol + 4-aminoantipyrine + O2 -> ? + H2O (8% of the activity with phenol) [Sulistyaningdyah 2004]
Substrates and products in Trametes sp.: resorcinol + 4-aminoantipyrine + O2 -> ? + H2O (79% of the activity with phenol) [Sulistyaningdyah 2004]; syringaldazine + O2 -> ? [Xiao 2004, Liu 2014]; 4 1,2,3-trihydroxybenzene + O2 -> ? (i.e pyrogallol) [Daassi 2013]; 4 2,2'-azino-bis(3-ethylbenzthiazoline-6-sulfonic acid) + O2 -> ? [Daassi 2013]; 4 2,6-dimethoxyphenol + O2 -> ? [Daassi 2013]; 4 3-aminobenzoic acid + O2 -> ? [Daassi 2013]; 4 guaiacol + O2 -> ? [Daassi 2013]; 4 toluidine + O2 -> ? [Daassi 2013]; substrate specificity, overview. No or poor activity with caffeic acid, hydroquinone, veratryl alcohol, or ferulic acid [Daassi 2013]; 2,2-azino-bis-(3-ethylbenzthiazoline-6-sulfonic acid) + O2 -> ? [Liu 2014]; 2,2'-azino-bis(3-ethylbenzothiazoline-6-sulfonic acid) + O2 -> ? [Wu 2020]; acetaminophen + O2 -> ? [Wu 2020]
Metals and ions in Trametes sp.: copper [Sulistyaningdyah 2004]; copper (four ions per molecule) [Xiao 2004]; Ca2+ (activates) [Daassi 2013]; Cu2+ (activates) [Daassi 2013]; Fe3+ (activates) [Daassi 2013]; Mg2+ (activates) [Daassi 2013]
Inhibitors (-) in Trametes sp.: cyanide (0.1 mM, strong) [Xiao 2003]; Sodium azide (0.1 mM, strong) [Xiao 2003]; Cd2+ [Daassi 2013]; EDTA (45% inhibition at 10 mM, 10% at 1 mM) [Daassi 2013]; Fe2+ [Daassi 2013]; L-cysteine (90% inhibition at 10 mM, 70% at 1 mM) [Daassi 2013]; Mn2+ [Daassi 2013]; NaN3 (complete inhibition at 0.1 mM) [Daassi 2013]; SDS (40% inhibition at 10 mM, 10% at 1 mM) [Daassi 2013]; Zn2+ [Daassi 2013]
KM in Trametes sp.: 0.025 mM for 2,2'-azinobis(3-ethylbenzothiazoline-6-sulfonic acid) (pH 4.5, 25°C) [Xiao 2003]; 0.0255 mM for 2,6-dimethoxyphenol (pH 4.5, 25°C) [Xiao 2003]; 0.42 mM for guaiacol (pH 4.5, 25°C) [Xiao 2003]; 0.028 mM for syringaldazine (pH 4.5) [Xiao 2004]; 0.11 mM for 2,6-dimethoxyphenol (pH 4.5) [Xiao 2004]; 0.177 mM for 2,2'-azinobis(3-ethylbenzothiazoline-6-sulfonic acid) (pH 4.5) [Xiao 2004]; 1.249 mM for guaiacol (pH 4.5) [Xiao 2004]; 0.0072 mM for syringaldazine (30°C, pH 6.0, C-6His tagged laccase 3) [Liu 2014]; 0.0081 mM for syringaldazine (30°C, pH 6.0, a variant of laccase 3 deleted of the last 13 residues (C(DELTA)) and 6His tagged (C(DELTA)6H)) [Liu 2014]; 0.0093 mM for syringaldazine (30°C, pH 6.0, deglycosylated enzyme) [Liu 2014]; 0.0116 mM for syringaldazine (30°C, pH 6.0, wild-type enzyme) [Liu 2014]; 0.0126 mM for syringaldazine (30°C, pH 6.0, a variant of laccase 3 deleted of the last 13 residues (C(DELTA)) and 6His tagged (C(DELTA)6H) and hyper-glycosylated) [Liu 2014]; 0.0237 mM for syringaldazine (30°C, pH 6.0, a variant of laccase 3 deleted of the last 13 residues (C(DELTA))) [Liu 2014]; 0.722 mM for 2,2-azino-bis-(3-ethylbenzthiazoline-6-sulfonic acid) (30°C, pH 6.0, C-6His tagged laccase 3) [Liu 2014]; 0.835 mM for 2,2-azino-bis-(3-ethylbenzthiazoline-6-sulfonic acid) (30°C, pH 6.0, deglycosylated enzyme) [Liu 2014]; 0.964 mM for 2,2-azino-bis-(3-ethylbenzthiazoline-6-sulfonic acid) (30°C, pH 6.0, a variant of laccase 3 deleted of the last 13 residues (C(DELTA))) [Liu 2014]; 1.237 mM for 2,2-azino-bis-(3-ethylbenzthiazoline-6-sulfonic acid) (30°C, pH 6.0, a variant of laccase 3 deleted of the last 13 residues (C(DELTA)) and 6His tagged (C(DELTA)6H)) [Liu 2014]; 1.268 mM for 2,2-azino-bis-(3-ethylbenzthiazoline-6-sulfonic acid) (30°C, pH 6.0, a variant of laccase 3 deleted of the last 13 residues (C(DELTA)), 6His tagged (C(DELTA)6H) and hyper-glycosylated) [Liu 2014]; 2.042 mM for 2,2-azino-bis-(3-ethylbenzthiazoline-6-sulfonic acid) (30°C, pH 6.0, wild-type enzyme) [Liu 2014]; 0.062 mM for acetaminophen (pH 5.0, 30°C, surface display laccase (SDL) biocatalyst (where the enzyme laccase is displayed on the surface of biological cells through synthetic biology)) [Wu 2020]; 0.338 mM for acetaminophen (pH 5.0, 30°C, soluble enzyme) [Wu 2020]; 0.394 mM for 2,2'-azino-bis(3-ethylbenzothiazoline-6-sulfonic acid) (pH 5.0, 30°C, soluble enzyme) [Wu 2020]; 0.747 mM for 2,2'-azino-bis(3-ethylbenzothiazoline-6-sulfonic acid) (pH 5.0, 30°C, surface display laccase (SDL) biocatalyst (where the enzyme laccase is displayed on the surface of biological cells through synthetic biology)) [Wu 2020]
kcat in Trametes sp.: 69 s-1 for guaiacol (pH 4.5, 25°C) [Xiao 2003]; 81 s-1 for 2,6-dimethoxyphenol (pH 4.5, 25°C) [Xiao 2003]; 692 s-1 for 2,2'-azinobis(3-ethylbenzothiazoline-6-sulfonic acid) (pH 4.5, 25°C) [Xiao 2003]; 140 s-1 for guaiacol (pH 4.5) [Xiao 2004]; 189 s-1 for 2,6-dimethoxyphenol (pH 4.5) [Xiao 2004]; 600 s-1 for syringaldazine (pH 4.5) [Xiao 2004]; 2277 s-1 for 2,2'-azinobis(3-ethylbenzothiazoline-6-sulfonic acid) (pH 4.5) [Xiao 2004]; 67 s-1 for 2,2-azino-bis-(3-ethylbenzthiazoline-6-sulfonic acid) (30°C, pH 6.0, a variant of laccase 3 deleted of the last 13 residues (C(DELTA))) [Liu 2014]; 71 s-1 for syringaldazine (30°C, pH 6.0, a variant of laccase 3 deleted of the last 13 residues (C(DELTA))) [Liu 2014]; 113 s-1 for syringaldazine (30°C, pH 6.0, C-6His tagged laccase 3) [Liu 2014]; 170 s-1 for 2,2-azino-bis-(3-ethylbenzthiazoline-6-sulfonic acid) (30°C, pH 6.0, C-6His tagged laccase 3) [Liu 2014]; 188 s-1 for syringaldazine (30°C, pH 6.0, a variant of laccase 3 deleted of the last 13 residues (C(DELTA)) and 6His tagged (C(DELTA)6H)) [Liu 2014]; 246 s-1 for syringaldazine (30°C, pH 6.0, a variant of laccase 3 deleted of the last 13 residues (C(DELTA)) and 6His tagged (C(DELTA)6H) and hyper-glycosylated) [Liu 2014]; 290 s-1 for syringaldazine (30°C, pH 6.0, deglycosylated enzyme) [Liu 2014]; 299 s-1 for 2,2-azino-bis-(3-ethylbenzthiazoline-6-sulfonic acid) (30°C, pH 6.0, a variant of laccase 3 deleted of the last 13 residues (C(DELTA)) and 6His tagged (C(DELTA)6H)) [Liu 2014]; 328 s-1 for 2,2-azino-bis-(3-ethylbenzthiazoline-6-sulfonic acid) (30°C, pH 6.0, a variant of laccase 3 deleted of the last 13 residues (C(DELTA)), 6His tagged (C(DELTA)6H) and hyper-glycosylated) [Liu 2014]; 386 s-1 for syringaldazine (30°C, pH 6.0, wild-type enzyme) [Liu 2014]; 445 s-1 for 2,2-azino-bis-(3-ethylbenzthiazoline-6-sulfonic acid) (30°C, pH 6.0, deglycosylated enzyme) [Liu 2014]; 549 s-1 for 2,2-azino-bis-(3-ethylbenzthiazoline-6-sulfonic acid) (30°C, pH 6.0, wild-type enzyme) [Liu 2014]
kcat/KM in Trametes sp.: 70 mM-1 s-1 for 2,2-azino-bis-(3-ethylbenzthiazoline-6-sulfonic acid) (30°C, pH 6.0, a variant of laccase 3 deleted of the last 13 residues (C(DELTA))) [Liu 2014]; 240 mM-1 s-1 for 2,2-azino-bis-(3-ethylbenzthiazoline-6-sulfonic acid) (30°C, pH 6.0, a variant of laccase 3 deleted of the last 13 residues (C(DELTA)) and 6His tagged (C(DELTA)6H)) [Liu 2014]; 240 mM-1 s-1 for 2,2-azino-bis-(3-ethylbenzthiazoline-6-sulfonic acid) (30°C, pH 6.0, deglycosylated enzyme) [Liu 2014]; 260 mM-1 s-1 for 2,2-azino-bis-(3-ethylbenzthiazoline-6-sulfonic acid) (30°C, pH 6.0, a variant of laccase 3 deleted of the last 13 residues (C(DELTA)), 6His tagged (C(DELTA)6H) and hyper-glycosylated) [Liu 2014]; 270 mM-1 s-1 for 2,2-azino-bis-(3-ethylbenzthiazoline-6-sulfonic acid) (30°C, pH 6.0, wild-type enzyme) [Liu 2014]; 530 mM-1 s-1 for 2,2-azino-bis-(3-ethylbenzthiazoline-6-sulfonic acid) (30°C, pH 6.0, C-6His tagged laccase 3) [Liu 2014]; 3000 mM-1 s-1 for syringaldazine (30°C, pH 6.0, a variant of laccase 3 deleted of the last 13 residues (C(DELTA))) [Liu 2014]; 16000 mM-1 s-1 for syringaldazine (30°C, pH 6.0, deglycosylated enzyme) [Liu 2014]; 20000 mM-1 s-1 for syringaldazine (30°C, pH 6.0, a variant of laccase 3 deleted of the last 13 residues (C(DELTA)) and 6His tagged (C(DELTA)6H) and hyper-glycosylated) [Liu 2014]; 23000 mM-1 s-1 for syringaldazine (30°C, pH 6.0, a variant of laccase 3 deleted of the last 13 residues (C(DELTA)) and 6His tagged (C(DELTA)6H)) [Liu 2014]; 31000 mM-1 s-1 for syringaldazine (30°C, pH 6.0, C-6His tagged laccase 3) [Liu 2014]; 33000 mM-1 s-1 for syringaldazine (30°C, pH 6.0, wild-type enzyme) [Liu 2014]

References:
[Sannia 1986] Sannia, G.; Giardina, P.; Luna, M.; Rossi, M.; Buonocore, V. Laccase from Pleurotus ostreatus (1986), Biotechnol. Lett., 8, 797-800.
[Garzillo 2001] Garzillo, A.M.; Colao, M.C.; Buonocore, V.; Oliva, R.; Falcigno, L.; Saviano, M.; Santoro, A.M.; Zappala, R.; Bonomo, R.P.; Bianco, C.; Giardina, P.; Palmieri, G.; Sannia, G. Structural and kinetic characterization of native laccases from Pleurotus ostreatus, Rigidoporus lignosus, and Trametes trogii (2001), J. Protein Chem., 20, 191-201.
[Xiao 2003] Xiao, Y.Z.; Tu, X.M.; Wang, J.; Zhang, M.; Cheng, Q.; Zeng, W.Y.; Shi, Y.Y. Purification, molecular characterization and reactivity with aromatic compounds of a laccase from basidiomycete Trametes sp. strain AH28-2 (2003), Appl. Microbiol. Biotechnol., 60, 700-707.
[Palmieri 2003] Palmieri, G.; Cennamo, G.; Faraco, V.; Amoresano, A.; Sannia, G.; Giardina, P. Atypical laccase isoenzymes from copper supplemented Pleurotus ostreatus cultures (2003), Enzyme Microb. Technol., 33, 220-230.
[Baldrian 2002] Baldrian, P.; Gabriel, J. Copper and cadmium increase laccase activity in Pleurotus ostreatus (2002), FEMS Microbiol. Lett., 206, 69-74.
[Sulistyaningdyah 2004] Sulistyaningdyah, W.T.; Ogawa, J.; Tanaka, H.; Maeda, C.; Shimizu, S. Characterization of alkaliphilic laccase activity in the culture supernatant of Myrothecium verrucaria 24G-4 in comparison with bilirubin oxidase (2004), FEMS Microbiol. Lett., 230, 209-214.
[Xiao 2004] Xiao, Y.Z.; Chen, Q.; Hang, J.; Shi, Y.Y.; Wu, J.; Hong, Y.Z.; Wang, Y.P. Selective induction, purification and characterization of a laccase isozyme from the basidiomycete Trametes sp. AH28-2 (2004), Mycologia, 96, 26-35.
[Pozdnyakova 2006] Pozdnyakova, N.N.; Turkovskaya, O.V.; Yudina, E.N.; Rodakiewicz-Nowak, Y. Yellow laccase from the fungus Pleurotus ostreatus D1: purification and characterization (2006), Appl. Biochem. Microbiol., 42, 56-61.
[Giardina 2007] Giardina, P.; Autore, F.; Faraco, V.; Festa, G.; Palmieri, G.; Piscitelli, A.; Sannia, G. Structural characterization of heterodimeric laccases from Pleurotus ostreatus (2007), Appl. Microbiol. Biotechnol., 75, 1293-1300.
[Tlecuitl-Beristain 2008] Tlecuitl-Beristain, S.; Sanchez, C.; Loera, O.; Robson, G.D.; Diaz-Godinez, G. Laccases of Pleurotus ostreatus observed at different phases of its growth in submerged fermentation: production of a novel laccase isoform (2008), Mycol. Res., 112, 1080-1084.
[Liu 2009] Liu, L.; Lin, Z.; Zheng, T.; Lin, L.; Zheng, C.; Lin, Z.; Wang, S.; Wang, Z. Fermentation optimization and characterization of the laccase from Pleurotus ostreatus strain 10969 (2009), Enzyme Microb. Technol., 44, 426-433.
[Autore 2009] Autore, F.; Del Vecchio, C.; Fraternali, F.; Giardina, P.; Sannia, G.; Faraco, V. Molecular determinants of peculiar properties of a Pleurotus ostreatus laccase: analysis by site-directed mutagenesis (2009), Enzyme Microb. Technol., 45, 507-513.
[Moussa 2009] Moussa, T. Molecular characterization of the phenol oxidase (pox2) gene from the ligninolytic fungus Pleurotus ostreatus (2009), FEMS Microbiol. Lett., 298, 131-142.
[Erden 2009] Erden, E.; Cigdem Ucar, M.; Gezer, T.; Pazarlioglu, N. Screening for ligninolytic enzymes from autochthonous fungi and applications for decolorization of Remazole Marine Blue (2009), Braz. J. Microbiol., 40, 346-353.
[Pakhadnia 2009] Pakhadnia, Y.G.; Malinouski, N.I.; Lapko, A.G. Purification and characteristics of an enzyme with both bilirubin oxidase and laccase activities from mycelium of the basidiomycete Pleurotus ostreatus (2009), Biochemistry (Moscow), 74, 1027-1034.
[Freixo 2012] Freixo, M.d.o..R.; Karmali, A.; Arteiro, J.M. Production, purification and characterization of laccase from Pleurotus ostreatus grown on tomato pomace (2012), World J. Microbiol. Biotechnol., 28, 245-254.
[Daassi 2013] Daassi, D.; Zouari-Mechichi, H.; Prieto, A.; Martinez, M.J.; Nasri, M.; Mechichi, T. Purification and biochemical characterization of a new alkali-stable laccase from Trametes sp. isolated in Tunisia: role of the enzyme in olive mill waste water treatment (2013), World J. Microbiol. Biotechnol., 29, 2145-2155.
[Ferraroni 2014] Ferraroni, M.; Scozzafava, A.; Ullah, S.; Tron, T.; Piscitelli, A.; Sannia, G. Crystallization and preliminary X-ray crystallographic analysis of the small subunit of the heterodimeric laccase POXA3b from Pleurotus ostreatus (2014), Acta Crystallogr. Sect. F, 70, 76-79 .
[Forootanfar 2016] Forootanfar, H.; Faramarzi, M.A. Insights into laccase producing organisms, fermentation states, purification strategies, and biotechnological applications (2016), Biotechnol. Prog., 31, 1443-1463 .
[Liu 2014] Liu, Y.; Cusano, A.M.; Wallace, E.C.; Mekmouche, Y.; Ullah, S.; Robert, V.; Tron, T. Characterization of C-terminally engineered laccases (2014), Int. J. Biol. Macromol., 69, 435-441 .
[Stanzione 2020] Stanzione, I.; Pezzella, C.; Giardina, P.; Sannia, G.; Piscitelli, A. Beyond natural laccases extension of their potential applications by protein engineering (2020), Appl. Microbiol. Biotechnol., 104, 915-924 .
[Wu 2020] Wu, Y.; Chen, Y.; Wei, N. Biocatalytic properties of cell surface display laccase for degradation of emerging contaminant acetaminophen in water reclamation (2020), Biotechnol. Bioeng., 117, 342-353 .